A biochemical reaction

[Equation]
L-2-Aminoadipate 6-semialdehyde + NADP+ + AMP + Diphosphate <=> L-2-Aminoadipate + NADPH + H+ + ATP

[Compounds]
* ATP (C00002, C10H16N5O13P3)
* NADPH (C00005, C21H30N7O17P3)
* NADP+ (C00006, C21H29N7O17P3)
* Diphosphate (C00013, H4P2O7)
* AMP (C00020, C10H14N5O7P)
* H+ (C00080, H)
* L-2-Aminoadipate (C00956, C6H11NO4)
* L-2-Aminoadipate 6-semialdehyde (C04076, C6H11NO3)

[Substrate-product pairs]
* L-2-Aminoadipate / L-2-Aminoadipate 6-semialdehyde (RC00080)

[Pathways]
* Biosynthesis of amino acids (map01230)

Name of this reaction: (S)-2-amino-6-oxohexanoate:NADP+ oxidoreductase (ATP-forming)
KEGG reaction R11679

[Enzymes]
* L-2-aminoadipate reductase (EC 1.2.1.95)

[Orthologs]
* L-2-aminoadipate reductase (LYS2, K00143): budding yeast LYS2

[Cross-references]
* RHEA: 46939
